TYSND1 cleaves peroxisomal proteins

Organism: Homo sapiens
Source: Reactome R-HSA-9033500; GO: protein processing (GO:0016485)

Parent pathway: Peroxisomal protein import

After proteins are imported into the peroxisome a subset of proteins are cleaved by the protease TYSND1 (Okumoto et al. 2011). Based onmutagenesis of human TYSND1 (Okumoto et al. 2011) and the homolog in Arabidopsis (Schuhmann et al. 2008), TYSND1 appears to be a trypsin-like serine protease containing a conserved histidine aspartate serine triad essential for catalysis. Mice lacking Tysnd1 have reduced peroxisomal localization of some peroxisomal enzymes and exhibit reduced beta-oxidation of fatty acids and metabolism of phytanic acid (Mizuno et al. 2013). Male mice lacking Tysnd1 are sterile due to sperm that lack acrosomal caps.
Evidence (PubMed): 23459139, 22002062, 18952862

Steps (the source gives no order):

Step 1. TYSND1 cleaves SCP2
The trypsin-like serine-type endopeptidase TYSND1 cleaves SCP2 (also known as SCPX) between amino acid residues 424 and 425, yielding SCP2(1-424) and SCP2(425-547) (Okumoto et al. 2011, also inferred from mouse homologs).
Reaction: SCP2 + H2O → SCP2(1-424) + SCP2(425-547)
Location: peroxisomal matrix
Enzyme or catalyst: TYSND1, serine-type endopeptidase activity (EC 3.4.21.-)
Evidence (PubMed): 22002062
Follows, from another pathway: Cargo of PEX5S,L translocates from the cytosol to the peroxisomal matrix (in Peroxisomal protein import)

Step 2. TYSND1 cleaves PHYH
The trypsin-like serine-type endopeptidase TYSND1 cleaves PHYH between amino acid residues 30 and 31, yielding PHYH(1-30) and PHYH(31-338). In mice, knockout of Tysnd1 causes reduced localization of Phyh to peroxisomes.
Reaction: H2O + PHYH(1-338) → PHYH + PHYH(1-30)
Location: peroxisomal matrix
Enzyme or catalyst: TYSND1, serine-type endopeptidase activity (EC 3.4.21.-)
Follows, from another pathway: Cargo of PEX5L:PEX7 translocates from the cytosol to the peroxisomal matrix (in Peroxisomal protein import)

Step 3. TYSND1 cleaves TYSND1
The trypsin-like serine-type endopeptidase TYSND1 cleaves TYSND1 between amino acid residues 110 and 111, yielding TYSND1(1-110) and TYSND1(111-566) (Okumoto et al. 2011). Self-cleavage of TYSND1 reduces its proteolytic activity.
Reaction: H2O + TYSND1 → TYSND1(1-110) + TYSND1(111-566)
Location: peroxisomal matrix
Enzyme or catalyst: TYSND1, serine-type endopeptidase activity (EC 3.4.21.-)
Evidence (PubMed): 22002062
Follows, from another pathway: Cargo of PEX5S,L translocates from the cytosol to the peroxisomal matrix (in Peroxisomal protein import)

Step 4. TYSND1 cleaves AGPS
The trypsin-like serine-type endopeptidase TYSND1 cleaves AGPS between amino acid residues 58 and 59, yielding AGPS(1-58) and AGPS(59-658) (inferred from mouse homologs). In mice, knockout of TYSND1 causes reduced localization of AGPS to the peroxisome.
Reaction: H2O + AGPS(1-658) → AGPS(1-58) + AGPS
Location: peroxisomal matrix
Enzyme or catalyst: TYSND1, serine-type endopeptidase activity (EC 3.4.21.-)
Follows, from another pathway: Cargo of PEX5L:PEX7 translocates from the cytosol to the peroxisomal matrix (in Peroxisomal protein import)

Step 5. TYSND1 cleaves ACAA1
The trypsin-like serine-type endopeptidase TYSND1 cleaves ACAA1 between amino acid residues 26 and 27, yielding ACAA1(1-26) and ACAA1(27-424) (Okumoto et al. 2011). In mice, knockout of Tysnd1 causes reduced localization of Acaa1 to the peroxisome.
Reaction: ACAA1(1-424) + H2O → ACAA1(1-26) + ACAA1
Location: peroxisomal matrix
Enzyme or catalyst: TYSND1, serine-type endopeptidase activity (EC 3.4.21.-)
Evidence (PubMed): 22002062
Follows, from another pathway: Cargo of PEX5L:PEX7 translocates from the cytosol to the peroxisomal matrix (in Peroxisomal protein import)

Step 6. TYSND1 cleaves ACOX1
The trypsin-like serine-type endopeptidase TYSND1 cleaves ACOX1 between amino acid residues 438 and 439, yielding ACOX1(1-438) and ACOX1(439-660) (Okumoto et al. 2011, also inferred from mouse and rat homologs).
Reaction: ACOX1 + H2O → ACOX1(469-660) + ACOX1(1-468)
Location: peroxisomal matrix
Enzyme or catalyst: TYSND1, serine-type endopeptidase activity (EC 3.4.21.-)
Evidence (PubMed): 22002062
Follows, from another pathway: Cargo of PEX5S,L translocates from the cytosol to the peroxisomal matrix (in Peroxisomal protein import)

Step 7. TYSND1 cleaves HSD17B4
The trypsin-like serine-type endopeptidase TYSND1 cleaves HSD17B4 (Peroxisomal multifunctional enzyme type 2, MFP-2) between amino acid residues 311 and 312, yielding HSD17B4(1-311) and HSD17B4(312-736) (Okumoto et al. 2011, also inferred from mouse homologs). HSD17B4(1-311) dehydrogenates 3-hydroxyacyl-CoA; HSD17B4(312-736) acts as an enoyl-CoA hydratase (Jiang et al. 1997, reviewed in Huyghe et al. 2006). (In vitro, HSD17B4(312-736) facilitates the transfer of 7-dehydrocholesterol and phosphatidylcholine between membranes.) The uncleaved protein (HSD17B4) also catalyzes these reactions.
Reaction: HSD17B4(1-736) + H2O → HSD17B4(1-311) + HSD17B4(312-736)
Location: peroxisomal matrix
Enzyme or catalyst: TYSND1, serine-type endopeptidase activity (EC 3.4.21.-)
Evidence (PubMed): 16766224, 22002062, 9089413
Follows, from another pathway: Cargo of PEX5S,L translocates from the cytosol to the peroxisomal matrix (in Peroxisomal protein import)

Participating genes (7): ACAA1, ACOX1, AGPS, HSD17B4, PHYH, SCP2, TYSND1